Organism: Phialomyces arenicola NRRL 8095
Core enzymes: NRPS

Genes, in cluster order
- htyD (QIW91870.1): aconitase HtyD
- htyC (QIW91871.1): isopropyl malate dehydrogenase HtyC
- htyB (QIW91872.1): transaminase HtyB
- htyA (QIW91873.1): isopropyl malate synthase HtyA
- PAOXY2 (QIW91874.1): 2OG-Fe(II)-dependent dioxygenase PAOXY2
- PAOXY3 (QIW91875.1): 2OG-Fe(II)-dependent dioxygenase PAOXY3
- PATRT (QIW91876.1): ABC transporter PATRT
- PANRPS (QIW91877.1): nonribosomal peptide synthetase PANRPS
- PAOXY1 (QIW91878.1): 2OG-Fe(II)-dependent dioxygenase PAOXY1
- PAP450-2 (QIW91879.1): cytochrome P450 monooxygenase PAP450-2
- PALigase (QIW91880.1): CoA ligase PALigase
- PAHYD (QIW91881.1): thioesterase PAHYD
- PAHYP (QIW91882.1): hypothetical protein PAHYP
- PAOXY4 (QIW91883.1): 2OG-Fe(II)-dependent dioxygenase PAOXY4
- PAP450-1 (QIW91884.1): cytochrome P450 monooxygenase PAP450-1

References: PMID 32239586, doi:10.1111/1462-2920.15004

The cluster makes acrophiarin (FunBGCs FBGC00154).